A glycan

Properties:
- Mass: 1786.6
- Composition: (Gal)3 (Glc)2 (GlcN)1 (Kdo)1 (Lgro-manHep)3

The glycan described above: (Gal)3 (Glc)2 (GlcN)1 (Kdo)1 (Lgro-manHep)3
KEGG glycan G11347

Cross-references:
- GlyTouCan: G75565VN
- JCGGDB: JCGG-STR015520

References:
- Niedziela T et al. Core oligosaccharides of Plesiomonas shigelloides O54:H2 (strain CNCTC 113/92): structural and serological analysis of the lipopolysaccharide core region, the O-antigen biological repeating unit, and the linkage between them. J Biol Chem 277:11653-63 (2002) PMID:11796731
